Protein: Crhr1 (corticotropin releasing hormone receptor 1)
Species: Mus musculus
Database: PhosphoSitePlus regulatory sites
Protein type: GPCR, family 2; Membrane protein, integral; Membrane protein, multi-pass; Receptor, GPCR
UniProt: P35347

Modified sites with a known effect (1):
- T413 phosphorylation: FHSIKQStAV_____ | function: molecular association, regulation | protein binding: PSD-95 (induced) | PMID 26352593
